Reaction: H2O + 5,6-Dihydrouracil <-> N-Carbamoyl-beta-alanine (SABIO-RK)

Blastobacter sp.: dihydropyrimidinase (EC 3.5.2.2).
  5,6-Dihydrouracil + H2O => N-Carbamoyl-beta-alanine; rate law Michaelis-Menten; pH 7.5, 30 °C; Km(5,6-Dihydrouracil) 0.052 M, Vmax/Km(5,6-Dihydrouracil) 0.07833 l g^-1 s^-1, Vmax 0.004 mol s^-1 g^-1, concentration(5,6-Dihydrouracil) 0 to 0.02 M
  N-Carbamoyl-beta-alanine => 5,6-Dihydrouracil + H2O; rate law Michaelis-Menten; pH 6, 30 °C; Vmax/Km(N-Carbamoyl-beta-alanine) 0.005667 l g^-1 s^-1, concentration(N-Carbamoyl-beta-alanine) 0 to 0.02 M, Vmax 5.333e-05 mol s^-1 g^-1, Km(N-Carbamoyl-beta-alanine) 0.0094 M
Pseudomonas aeruginosa: dihydropyrimidinase (EC 3.5.2.2), dht (Q9I676). Source: Inhibition of a Putative Dihydropyrimidinase from Pseudomonas aeruginosa PAO1 by Flavonoids and Substrates of Cyclic Amidohydrolases (PMID 25993634).
  5,6-Dihydrouracil + H2O => N-Carbamoyl-beta-alanine
  H2O + 5,6-Dihydrouracil => N-Carbamoyl-beta-alanine; activated by Co2+
  H2O + 5,6-Dihydrouracil => N-Carbamoyl-beta-alanine; cofactor Co2+; rate law Michaelis-Menten; recombinant; pH 8, 25 °C; concentration(unknown compound) 0.005 to 0.035 mg/ml, Km(5,6-Dihydrouracil) 0.0007 ± 0.0001 M, concentration(5,6-Dihydrouracil) 0 to 0.002 M, Vmax 0.0001267 ± 6.667e-06 mol s^-1 g^-1, Vmax/Km(5,6-Dihydrouracil) 0.1817 l g^-1 s^-1
  5,6-Dihydrouracil + H2O => N-Carbamoyl-beta-alanine; activated by Zn2+
  5,6-Dihydrouracil + H2O => N-Carbamoyl-beta-alanine; activated by Mn2+
  H2O + 5,6-Dihydrouracil => N-Carbamoyl-beta-alanine; activated by Cd2+
  5,6-Dihydrouracil + H2O => N-Carbamoyl-beta-alanine; activated by Ni2+
  5,6-Dihydrouracil + H2O => N-Carbamoyl-beta-alanine; activated by Mg2+
  H2O + 5,6-Dihydrouracil => N-Carbamoyl-beta-alanine; activated by Ca2+
  H2O + 5,6-Dihydrouracil => N-Carbamoyl-beta-alanine; inhibited by (+)-Dihydromyricetin; cofactor Co2+
  H2O + 5,6-Dihydrouracil => N-Carbamoyl-beta-alanine; inhibited by Myricetin; cofactor Co2+
  5,6-Dihydrouracil + H2O => N-Carbamoyl-beta-alanine; inhibited by (+)-Dihydromyricetin; cofactor Co2+; rate law Competitive inhibition; recombinant; pH 8, 25 °C; concentration(5,6-Dihydrouracil) 5e-05 to 0.01 M, concentration((+)-Dihydromyricetin) 4e-05 M, concentration(unknown compound) 0.005 to 0.035 mg/ml, Vmax 9e-05 ± 6.667e-06 mol s^-1 g^-1, Km(5,6-Dihydrouracil) 0.0016 ± 0.0002 M
Rattus norvegicus: dihydropyrimidinase (EC 3.5.2.2).
  H2O + 5,6-Dihydrouracil => N-Carbamoyl-beta-alanine; pH 7.4, 37 °C; Km(5,6-Dihydrouracil) 1.1e-05 M, specific enz. activity 4.167e-08 mol s^-1 g^-1, concentration(unknown compound) 4 mg/ml, concentration(5,6-Dihydrouracil) 0.0002 M
  H2O + 5,6-Dihydrouracil => N-Carbamoyl-beta-alanine; pH 9.5, 30 °C; concentration(Mg2+) 0.005 M, Km(5,6-Dihydrouracil) 0.0022 M, Vmax 0.0006167 mol s^-1 g^-1
Rattus norvegicus: dihydropyrimidinase (EC 3.5.2.2). Source: Rat liver imidase (PMID 8388376).
  N-Carbamoyl-beta-alanine => 5,6-Dihydrouracil + H2O; tissue liver; pH 5.4, 30 °C; Km(N-Carbamoyl-beta-alanine) 0.002 M, Vmax 8.333e-06 mol s^-1 g^-1
Saccharomyces kluyveri: dihydropyrimidinase (EC 3.5.2.2), PYD2 (Q9P903). Source: PYD2 encodes 5,6-dihydropyrimidine amidohydrolase, which participates in a novel fungal catabolic pathway (PMID 10656811).
  5,6-Dihydrouracil + H2O => N-Carbamoyl-beta-alanine; pH 8, 30 °C; Vmax/Km(5,6-Dihydrouracil) 0.52 s^-1, Km(5,6-Dihydrouracil) 0.0006 M, Vmax 3.2e-07 M s^-1, concentration(5,6-Dihydrouracil) 0.000125 to 0.0025 M